MetaCyc pathway: pyruvate to cytochrome bd oxidase electron transfer

8 reactions in ModelSEED biochemistry, ordered through shared intermediates.

1. rxn09167 | pyruvic (cytochrome b1) dehydrogenase | H2O + Pyruvate + Ubiquinone-8 => CO2 + Acetate + Ubiquinol-8 | EC 1.2.2.2, 1.2.5.1
2. rxn12494 | ubiquinol oxidase | O2 [inside] + 4 H+ [inside] + 2 Ubiquinol-8 [inside] => 2 H2O [inside] + 4 H+ [outside] + 2 Ubiquinone-8 [inside] | EC 1.10.3.-
3. rxn21874 | pyruvic (cytochrome b1) dehydrogenase | H2O + Pyruvate + Ubiquinones <=> CO2 + Acetate + Ubiquinols | EC 1.2.5.1
4. rxn26291 | ubiquinol oxidase | O2 [inside] + 4 H+ [inside] + 2 Ubiquinols [inside] <=> 2 H2O [inside] + 4 H+ [outside] + 2 Ubiquinones [inside] | EC 1.10.3.-, 7.1.1.g
5. rxn37076 | pyruvic (cytochrome b1) dehydrogenase | H2O + Pyruvate + Ubiquinone-9 => CO2 + Acetate + ubiquinol(9) | EC 1.2.5.1
6. rxn37452 | ubiquinol oxidase | O2 [inside] + 4 H+ [inside] + 2 ubiquinol(9) [inside] => 2 H2O [inside] + 4 H+ [outside] + 2 Ubiquinone-9 [inside] | EC 1.10.3.-
7. rxn37077 | pyruvic (cytochrome b1) dehydrogenase | H2O + Pyruvate + Ubidecarenone => CO2 + Acetate + ubiquinol(10) | EC 1.2.5.1
8. rxn37453 | ubiquinol oxidase | O2 [inside] + 4 H+ [inside] + 2 ubiquinol(10) [inside] => 2 H2O [inside] + 4 H+ [outside] + 2 Ubidecarenone [inside] | EC 1.10.3.-

Classes: Aerobic Respiration; Electron Transfer; ; Generation of Precursor Metabolite and Energy